# magrolimab
Type: antibody

Targets:
- CD47 [CD47] (antibody, binding; pKd 8.1; human; PMID 26390038)
- CD47 [CD47] (antibody, binding; pKd 11.1; human; PMID 26390038)